Tumor necrosis factor (ligand) superfamily, member 9 (TNFSF9  / 4-1BBL)
Organism: Homo sapiens

Receptors in cell-cell communication lists:
TNFRSF9 (Tumor necrosis factor receptor superfamily member 9): listed by Kirouac 2010